probable bacterioferritin (PA4880)

Organism: Pseudomonas aeruginosa PAO1
Location: Cytoplasmic
General function: iron ion transport, cellular iron ion homeostasis
Specific function: ferric iron binding